Celiprolol
Mus musculus, Comparative Toxicogenomics Database, MeSH D017272

Celiprolol results in decreased expression of mRNA:
- Dynll1, Nppb (PMID 15262839)

Interactions in context:
- Celiprolol results in increased expression of and results in increased phosphorylation of and results in increased activity of NOS2 protein (PMID 15262839)
